Pathway figure: Depletion and Dysfunction of Dendritic Cells: Understanding SARS-CoV-2 Infection
Paper: Depletion and Dysfunction of Dendritic Cells: Understanding SARS-CoV-2 Infection. Teding Chang, et al. Front Immunol. 2022;13:843342. PMC8898834, F2
Text mining of the figure suggests these Homo sapiens genes: MAVS, PDC, MTOR
Text mining of the figure suggests these Mus musculus genes: Ifna, Mavs, Pdc, tor, Mtor

Caption: Multiple suppressive mechanisms in SARS-CoV-2-infected DCs from patients with severe COVID-19. The number of DCs in patients decreases after SARS-CoV-2 infection. Increased apoptosis, alterations in distribution of DCs, and inhibition of MDSCs may be associated with a decrease in DC number. IFN-I secretion is inhibited by various viral proteins that have been shown to be effective against IFN-I signaling in SARS-CoV infection (). In addition to the effects of viral proteins, anti-IFN antibody and reduced expression of TLR7 have been observed in some patients with severe COVID-19. The capability of antigen presentation is impaired in cDC1 and cDC2. Inhibition of the mTOR signaling pathway, activated DC-SIGN pathway, and activated Wnt5 pathway could contribute to downregulation of MHC-II and co-stimulatory molecules. IFN, interferon; IFNAR, interferon alpha and beta receptor; mTOR, mammalian target of rapamycin; IκB, inhibitor of nuclear factor κB; IRF, IFN regulatory factor; ISG, IFN-stimulated gene; JAK, Janus kinase; IKKϵ, IκB kinase-ϵ; M, membrane; MAVs, mitochondrial antiviral signaling proteins; N, nucleocapsid; Nsp, non-structural protein; ORF, open reading frame; P, phosphate; DC-SIGN, dendritic cell-specific intercellular adhesion molecule 3-grabbing non-integrin; PLP, papain-like protease; RIG-I, retinoic acid-inducible gene-I; MDA5, melanoma differentiation-associated gene 5; SARS-CoV-2, severe acute respiratory syndrome-coronavirus 2; TANK, TRAF family member-associated NF-κB activator; TBK1, TANK-binding kinase 1; TRAF3, tumor necrosis factor receptor-associated factor 3; STAT, signal transducer and activator of transcription; TYK2, tyrosine kinase 2; Wnt5, Wnt oncogene analog 5.
